MNXR118541: quinoline 2-oxidoreductase

Reaction: 4-methylquinolin-2(1H)-one + a reduced two electron carrier = 4-methylquinoline + Acceptor + H2O
Not balanced or not checked.
Compounds:
- 4-methylquinolin-2(1H)-one (MNXM1100637; chebi:48986), C10H9NO, charge 0, SMILES CC1=CC(=O)NC2=CC=CC=C12
- a reduced two electron carrier (MNXM36; metacycM:Donor-H2), H4*, charge 0, SMILES [H][*]([H])([H])[H]
- 4-methylquinoline (MNXM6899; chebi:48983), C10H9N, charge 0, SMILES CC1=CC=NC2=CC=CC=C12
- Acceptor (MNXM8975; keggC:C00028)
- H2O (WATER; mnx:WATER), H2O, charge 0, SMILES [H]O[H]
EC numbers: 1.3.99.17 (quinoline 2-oxidoreductase)

The same reaction in each source database:
- MetaCyc RXN-14155: 4-methylquinoline + an oxidized electron carrier + H2O = 4-methylquinolin-2(1H)-one + a reduced two electron carrier
- ModelSEED rxn48100: H2O + Acceptor + 4-methylquinoline = Donor-H2 + 4-methylquinolin-2(1H)-one
